Pathway figure: Primary sequence-intrinsic viral immune evasion (PSI) mechanisms targeting the MHC I presentation pathway
Paper: Primary Sequence-Intrinsic Immune Evasion by Viral Proteins Guides CTL-Based Vaccine Strategies. Li Wan, et al. Viruses. 2025 Aug;17(8). PMC12390343, F1

Caption: Primary sequence-intrinsic viral immune evasion (PSI) mechanisms targeting the MHC I presentation pathway. (1) The central repeat (CR) region of KSHV LANA forms G-quadruplex (G4) RNA structures that recruit nucleolin, leading to nuclear of the transcript and reduced cytoplasmic translation, (2) G4 structures in the mRNAs of KSHV LANA and EBV EBNA1 impede translation elongation by inducing ribosomal stalling, thereby limiting protein synthesis and promoting proper protein folding, (3) Human cytomegalovirus (HCMV), hepatitis A virus (HAV), and EBV exploit rare usage to slow translation by depleting locally available cognate tRNAs, reducing antigen load. (4) EBV EBNA1 GAr tethers to chromatin to resist proteasomal degradation
